Organism: Shewanella frigidimarina (strain NCIMB 400)

Member: Cysteine desulfurase IscS, gene iscS (Sfri_2424), UniProt Q080P6, EC 2.8.1.7
  (sulfur carrier)-H + L-cysteine = (sulfur carrier)-SH + L-alanine [RHEA:43892]
  Cofactors: pyridoxal 5'-phosphate
  Location: Cytoplasm
  Evidence for the pathway: by sequence model

Pathway: iron-sulfur cluster biosynthesis (cofactor biosynthesis) in Shewanella frigidimarina (strain NCIMB 400).
